Type: synthetic organic, approved drug

Targets:
1. DAT [SLC6A3] (inhibitor, inhibition, non-selective; human)
2. NET [SLC6A2] (inhibitor, inhibition, selective; pKi 8.1; human)

Ligand: nomifensine